Kinetic measurements of one enzymatic reaction
Homo sapiens: DNA helicase (EC 3.6.4.12), PIF1 (Q9H611). Source: Biochemical analysis of human PIF1 helicase and functions of its N-terminal domain (PMID 18835853).
  - forward direction

Reaction: Helicase + d(AC)60 <-> Helicase-d(AC)60 complex (SABIO-RK)